ARF1 regulates mitochondrial fission, fusion, fatty acid metabolism and localizes to organellar contact sites
GO-CAM causal activity model. Organism: Saccharomyces cerevisiae S288C.
Gene products: ARF1

Activities:
1. activity of ARF1 [genetic interaction: PMID 37400497]
   is causally upstream of or within positive regulation of mitochondrial fusion [genetic interaction: PMID 37400497]
2. activity of ARF1 [genetic interaction: PMID 37400497]
   is causally upstream of or within positive regulation of mitochondrial fission [genetic interaction: PMID 37400497]
3. activity of ARF1 [genetic interaction: PMID 37400497]
   is causally upstream of or within regulation of fatty acid metabolic process [genetic interaction: PMID 37400497]
4. activity of ARF1 [direct assay: PMID 37400497]
   occurs in: organelle membrane contact site [PMID 37400497]